EC 3.1.11.2: exodeoxyribonuclease III (BRENDA) (part 2 of 2)
Reaction: Exonucleolytic cleavage in the 3'- to 5'- direction to yield nucleoside 5'-phosphates

Wu, D.; Yin, B.; Ye, B. A label-free electrochemical DNA sensor based on exonuclease III-aided target recycling strategy for sequence-specific detection of femtomolar DNA (2011), Biosens. Bioelectron., 28, 232-238.
Organisms: Escherichia coli
Natural substrates and products: Exo III has a specifical exo-deoxyribonuclease activity for duplex DNAs in the direction from 3' to 5' terminus, however its activity on the duplex DNAs with 3'-overhang and single-strand DNA is limited
Substrates and products: design of a E-DNA sensor such that, in the presence of target DNA, the electrode self-assembled signaling probe hybridizes with the target DNA to form a duplex in the form of a 3'-blunt end at signaling probe and a 3'-overhang end at target DNA. In this way, Exo III specifically recognizes this structure and selectively digests the signaling probe. As a result, the target DNA dissociates from the duplex and recycles to hybridize with a new signaling probe, leading to the digestion of a large amount of signaling probes gradually, method development and mechanism, overview. The E-DNA sensor has an excellent differentiation ability for single mismatches with fairly good stability
Metals and ions: Mg2+ (required)
Source tissue: commercial preparation
pH optimum: 8 (assay at)
Temperature optimum: 25 °C (assay at)
Names used: ExoIII; exonuclease III

Zhang, M.; Guan, Y.M.; Ye, B.C. Ultrasensitive fluorescence polarization DNA detection by target assisted exonuclease III-catalyzed signal amplification (2011), Chem. Commun. (Camb. ), 47, 3478-3480.
Organisms: Escherichia coli
Substrates and products: development and evaluation of a more versatile target assisted Exo III-catalyzed amplification fluorescence polarization, TAECA-FP, methodology for the highly sensitive and selective detection of DNA, overview. Achievement of limits of detection of 83 aM target DNA and single-base mismatch differentiation,
Source tissue: commercial preparation
Temperature optimum: 37 °C (assay at)
Application: analysis (utility of a more versatile target assisted Exo III-catalyzed amplification fluorescence polarization, TAECA-FP, methodology for the highly sensitive and selective detection of DNA)
Names used: ExoIII; exonuclease III

Pisani, F.M.; Manco, G.; Carratore, V.; Rossi, M. Domain organization and DNA-induced conformational changes of an archaeal family B DNA polymerase (1996), Biochemistry, 35, 9158-9166.
Organisms: Saccharolobus solfataricus
Subunits: monomer 1 * 100000; More investigation of the structure of the recombinant enzyme in the free and DNA-bound states by limited proteolysis experiments and fluorescence quenching measurements
Molecular weight: 100000 1 * 100000
Names used: DNA pol; Sso

Pisani, F.M., Rossi M. Evidence that an archaeal alpha-like DNA polymerase has a modular organization of its associated catalytic activities (1994), J. Biol. Chem., 269, 7887-7992.
Organisms: Saccharolobus solfataricus
Substrates and products: double-stranded DNA + H2O -> ? (bifunctional enzyme EC 2.7.7.7/EC 3.1.11.2. The polymerization and the 3'-5' exonuclease activity of a family B DNA polymerase can be ascribed to physically distinct modules of the enzyme molecule. The enzyme is able to catalyze the excision of mispaired nucleotides at the 3'OH terminus of a primer/template DNA substrate in the presence of Mn2+ ions)
Metals and ions: Mn2+ (the enzyme is able to catalyze the excision of mispaired nucleotides at the 3'OH terminus of a primer/template DNA substrate in th presence of Mn2+ ion)
Subunits: monomer (1 * 100000, likely it is cleaved by the action of endogenous proteases during the purification procedure. As a consequence of that, two proteolytic fragments of about 50 and 40 kDa, in addition to the intact 100-kDa molecular species, can be detected upon SDS-PAGE)
Molecular weight: 100000 Da (1 * 100000, likely it is cleaved by the action of endogenous proteases during the purification procedure. As a consequence of that, two proteolytic fragments of about 50 and 40 kDa, in addition to the intact 100-kDa molecular species, can be detected upon SDS-PAGE)
Names used: 3'-5' exonuclease

Hu, P.; Zhu, C.; Jin, L.; Dong, S. An ultrasensitive fluorescent aptasensor for adenosine detection based on exonuclease III assisted signal amplification (2012), Biosens. Bioelectron., 34, 83-87.
Organisms: Escherichia coli
Source tissue: commercial preparation
Application: analysis (development of a graphene oxide-based fluorescent aptasensor for adenosine detection by employing exonuclease III as a signal amplifying element. In the presence of adenosine, the adenosine aptamers associate with the targets, which leads to the formation of duplex DNAs between the cDNAs and the signal probes. Exonuclease III thereafter can digest the duplex DNAs from 3' blunt terminus of signal probes, liberating the fluorophore. The biosensor exhibits an ultrahigh sensitivity and holds a versatile platform for clinical diagnostics, molecular biology and drug developments)

Nikitina, T.; Wang, D.; Gomberg, M.; Grigoryev, S.A.; Zhurkin, V.B. Combined micrococcal nuclease and exonuclease III digestion reveals precise positions of the nucleosome core/linker junctions: implications for high-resolution nucleosome mapping (2013), J. Mol. Biol., 425, 1946-1960.
Organisms: Escherichia coli
Source tissue: commercial preparation
Application: analysis (a combined treatment of nucleosomes with micrococcal nuclease and exonuclease III overcomes micrococcal nuclease sequence preference and produces nucleosomal DNA trimmed symmetrically and precisely at the core/linker junctions regardless of the underlying DNA sequence. Combined micrococcal nuclease/exonuclease III digestion can be applied to in situ chromatin for unbiased genome-wide mapping of nucleosome positions that is not ifluenced by DNA sequences at the core/linker junctions. The same approach can be also used for the precise mapping of the extent of linker DNA protection by H1 and other protein factors associated with nucleosome linkers)

Liu, Q.; Lian, J.; Liu, M.; Jin, Y.; Li, B. A simple turn-on fluorescent biosensor for sensitive detection of exonuclease III activity through photoinduced electron transfer and self-hybridization of a DNA probe (2018), Anal. Methods, 10, 2257-2262 .
Organisms: Homo sapiens
Protein: TREX1 (Q9NSU2)
Substrates and products: FAM-labeled dsDNA + H2O -> ? (Exo III catalyzes the stepwise removal of mononucleotides from the 3'-hydroxyl termini of double-stranded DNA (dsDNA). Development of a fluorescence detection method of Exo III activity, overview. Due to photoinduced electron transfer (PET) between FAM and guanine (G), the fluorescence of the FAMlabeled dsDNA probe is completely quenched. Upon the addition of Exo III, the dsDNA will be digested, and FAM emits very strong fluorescence. Thus, Exo III activity can be facilely measured with a simple fluorescence reader with a detection range from 5 x 10-4 U/ml to 5 U/ml with a detection limit of 3 x 10-4 U/ml. FAM is labeled on the 3' end. Optimization of experimental conditions, overview. HIgh selectivity of the assay for detection of Exo III activity compared to other nucleases)
Function: physiological function (exonuclease III (Exo III) plays crucial roles in maintaining the genome stability)
Source tissue: commercial preparation; serum
pH optimum: 7.4 (assay at)
Temperature optimum: 37 °C (assay at)
Thermal stability: 70 °C (20 min, inactivation)
Names used: exo III; exonuclease III

Abeldenov, S.; Talhaoui, I.; Zharkov, D.O.; Ishchenko, A.A.; Ramanculov, E.; Saparbaev, M.; Khassenov, B. Characterization of DNA substrate specificities of apurinic/apyrimidinic endonucleases from Mycobacterium tuberculosis (2015), DNA Repair, 33, 1-16 .
Organisms: Mycobacterium tuberculosis, Mycobacterium tuberculosis H37Rv
Protein: xthA (P96273) [Mycobacterium tuberculosis, Mycobacterium tuberculosis H37Rv]
Metals and ions: Ca2+ (the enzyme requires the presence of Mg2+ and, to lesser extent, Ca2+ and Mn2+ for the DNA repair activity) [Mycobacterium tuberculosis]; Mg2+ (the enzyme requires the presence of Mg2+ and, to lesser extent, Ca2+ and Mn2+ for the DNA repair activity) [Mycobacterium tuberculosis]; Mn2+ (the enzyme requires the presence of Mg2+ and, to lesser extent, Ca2+ and Mn2+ for the DNA repair activity. Depending on pH, the enzyme requires different concentrations of divalent cations: 0.5 mM MnCl2 at pH 7.6 and 10 mM at pH 6.5) [Mycobacterium tuberculosis]
Function: physiological function (key enzyme involved in the repair of abasic sites and DNA strand breaks) [Mycobacterium tuberculosis]
Temperature optimum: 37 °C [Mycobacterium tuberculosis]
Names used: exonuclease III [Mycobacterium tuberculosis]; MtbXthA [Mycobacterium tuberculosis]

Nozaki, S.; Niki, H. Exonuclease III (XthA) enforces in vivo DNA cloning of Escherichia coli to create cohesive ends (2019), J. Bacteriol., 201, e00660-18 .
Organisms: Escherichia coli
Protein: xthA (P09030)
Reaction and mechanism: Exonucleolytic cleavage in the 3'- to 5'- direction to yield nucleoside 5'-phosphates (XthA exonuclease converts the blunt ends of double-stranded DNA to 5' protruding ends in the process of in vivo cloning. After the insert and the vector DNA fragments are introduced into the Escherichia coli cell, XthA resects the ends of the DNA fragments from the 3'-to-5' direction, producing 5' overhanging ends. As the ends of insert and vector DNAs have mutually complementary sequences, the 5' overhanging ends of the insert and the vector DNA fragments hybridize to each other as cohesive ends. In addition, the gaps are filled by DNA polymerases and the nicks are repaired by DNA ligases)
Natural substrates and products: XthA exonuclease converts the blunt ends of double-stranded DNA to 5' protruding ends in the process of in vivo cloning. After the insert and the vector DNA fragments are introduced into the Escherichia coli cell, XthA resects the ends of the DNA fragments from the 3'-to-5' direction, producing 5' overhanging ends. As the ends of insert and vector DNAs have mutually complementary sequences, the 5' overhanging ends of the insert and the vector DNA fragments hybridize to each other as cohesive ends. In addition, the gaps are filled by DNA polymerases and the nicks are repaired by DNA ligases
Substrates and products: XthA, also known as exodeoxyribonuclease III, exhibits 3' to 5' exonuclease activity. The sbcA23 mutant of the Escherichia coli strain JC8679 is used for in vivo cloning, because the expression of RecE exonuclease and RecT recombinase of Rac prophage is activated in this mutant. Multiple fragment cloning by the host strain SN1187. The cat fragment and linearized pUC19 are used for the transformation of indicated strains
Function: evolution (in general, DNA recombination in Escherichia coli accompanies the conversion of double-stranded DNA to single-stranded DNA by exonuclease. It is reported that Escherichia coli has at least seven exonucleases that prefer double-stranded DNA for their substrates: XthA, RecE, ExoX, RecBCD, SbcCD, Nfo, and TatD. In addition, YgdG is an exonuclease with yet undetermined substrate preference. It seems likely that Escherichia coli K-12 originally acquired iVEC activity, and the iVEC activity was involved in an unknown physiological function in Escherichia coli); malfunction (deletion of the DNA polymerase domain of PolA does not completely abrogate iVEC activity); metabolism (involvement of DNA polymerases in in vivo cloning of Escherichia coli (iVEC) activity, analysis of iVEC activities of various strains, which are deletion mutants of nonessential polymerases in the Keio collection, overview. XthA plays a critical role in the iVEC activity); physiological function (Escherichia coli has an ability to assemble DNA fragments with homologous overlapping sequences of 15 to 40 bp at each end. In vivo cloning of Escherichia coli (iVEC) is independent of both RecA and RecET recombinases but is dependent on XthA, a 3' to 5' exonuclease. XthA resects the 3' ends of linear DNA fragments that are introduced into Escherichia coli cells, resulting in exposure of the single-stranded 5' overhangs. Then, the complementary single-stranded DNA ends hybridize each other, and gaps are filled by DNA polymerase I, molecular iVEC mechanism, overview. XthA helps to repair minor DNA damage, instead of the RecBCD exonuclease. RecBCD produces a 3' overhang and loads RecA onto the single-stranded DNA, causing an SOS response accompanied by cell division arrest. To help avoid such a serious outcome, it is conceivable that XthA functions in a repair pathway of DNA damage)
Variants: elucidation of the iVEC mechanism at the molecular level avances the development of in vivo DNA cloning technology. Multiple-fragment assembly of up to seven fragments in combination with an effortless transformation procedure using a modified host strain for iVEC is possible. In vitro recombination system for DNA cloning already allow the joining of multiple DNA fragments at once. Construction of an Escherichia coli strain that is optimized for in vivo cloning. Generation of exonuclease deletion mutants from strain BW25113, the parental strain of the Keio collection, has sufficient capacity for iVEC activity
Application: molecular biology (in contrast to DNA cloning utilizing in vitro recombination, some strains of Escherichia coli can take up linear double-stranded vectors, insert DNA fragments, and assemble them in vivo involving exonulcease III. The ends of these linear DNA fragments must contain 20 to 50 bp of overlapping homologous sequences. Improved protocols for in vivo cloning have realized a high level of usability comparable to that by in vitro recombination reactions, but using the exonuclease III, it is only necessary to introduce PCR products into Escherichia coli for the in vivo cloning)
Names used: exonuclease III; xthA

Khanam, T.; Rai, N.; Ramachandran, R. Mycobacterium tuberculosis class II apurinic/apyrimidinic-endonuclease/3'-5' exonuclease III exhibits DNA regulated modes of interaction with the sliding DNA beta-clamp (2015), Mol. Microbiol., 98, 46-68 .
Organisms: Mycobacterium tuberculosis, Mycobacterium tuberculosis ATCC 25618, Mycobacterium tuberculosis H37Rv
Protein: xthA (P96273) [Mycobacterium tuberculosis, Mycobacterium tuberculosis ATCC 25618, Mycobacterium tuberculosis H37Rv]
Natural substrates and products: MtbXthA is a versatile enzyme withAP endonuclease, 3'-5' exonuclease and 3' phosphodiesterase activities. XthA forms in vivo and in vitro complexes with beta-clamp DNA, the DNA substrate mediates different interaction modes between XthA and the beta-clamp, mechanism and structure, detailed overview [Mycobacterium tuberculosis, Mycobacterium tuberculosis H37Rv, Mycobacterium tuberculosis ATCC 25618]
Substrates and products: DNA duplex X1 + H2O -> ? (MtbXthA possesses a 3'-5' exonuclease activity on 3' recessed duplex DNA, substrate is 5'-FAM peptide-labelled 3'-recessed DNA duplex substrate X1. The incubation of substrate X1 with restrictive concentration of purified MtbXthAalone resulted in only 11% cleavage generating shorter-labelled oligomers. The inclusion of beta-clamp in the reaction mixture substantially enhances the exonuclease activity) [Mycobacterium tuberculosis, Mycobacterium tuberculosis H37Rv, Mycobacterium tuberculosis ATCC 25618]
Activators (+): the sliding DNA beta-clamp forms in vivo and in vitro complexes with XthA in Mycobacterium tuberculosis. The beta-clamp stimulates the activities of XthA primarily by increasing its affinity for the substrate and its processivity. Additionally, loading of the beta-clamp onto DNA is required for activity stimulation. Reduction in XthA activity stimulation is observed in the presence of beta-clamp binding peptides supporting that direct interactions between the proteins are necessary to cause stimulation. The inclusion of beta-clamp in the reaction mixture substantially enhanced the exonuclease activity with an about 8fold stimulation in the hydrolysis of the labelled strand [Mycobacterium tuberculosis]
Inhibitors (-): while a clamp-specific inhibitor can disrupt the beta-clamp-XthA complex, a proliferating cell nuclear antigen (PCNA)-specific inhibitor is not able to do so [Mycobacterium tuberculosis]
Function: the PIP motif mediates critical interactions between AP endonuclease and proliferating cell nuclear antigen (PCNA), both in vitro and in vivo. The PIP motif in PCNA-interacting proteins is a defined consensus sequence (QxxLxxFF), while the consensus sequence corresponding to the beta-clamp interacting motif in prokaryotes is relatively less conserved. Structure comparison of homodimeric mycobacterial beta-clamp and homotrimeric human PCNA, overview [Mycobacterium tuberculosis]; physiological function (MtbXthA is a versatile enzyme withAP endonuclease, 3'-5' exonuclease and 3' phosphodiesterase activities. the sliding DNA beta-clamp forms in vivo and in vitro complexes with XthA in Mycobacterium tuberculosis. A novel 239QLRFPKK245 motif in the DNA-binding domain of XthA is found to be important for the interactions. Likewise, the peptide binding-groove (PBG) and the C-terminal of beta-clamp located on different domains interact with XthA. The beta-clamp-XthA complex can be disrupted by clamp binding peptides and also by a specific bacterial clamp inhibitor that binds at the PBG. Addition of beta-clamp binding peptides disrupts the MtbXthA-clamp complex and inhibits clamp-dependent stimulation of MtbXthA, overview. The beta-clamp stimulates the activities of XthA primarily by increasing its affinity for the substrate and its processivity. Additionally, loading of the beta-clamp onto DNA is required for activity stimulation. In the absence of DNA, the PBG located on the second domain of the beta-clamp is important for interactions with XthA, while the C-terminal domain predominantly mediates functional interactions in the substrate's presence. The C-terminal domain of beta-clamp predominantly mediates interactions with XthA in the presence of DNA) [Mycobacterium tuberculosis]
Names used: class II apurinic/apyrimidinic-endonuclease/3'-5' exonuclease III [Mycobacterium tuberculosis]; class-II AP-endonuclease [Mycobacterium tuberculosis]; MtbXthA [Mycobacterium tuberculosis]; xthA [Mycobacterium tuberculosis]

Ligasova, A.; Konecny, P.; Frydrych, I.; Koberna, K. Cell cycle profiling by image and flow cytometry The optimised protocol for the detection of replicational activity using 5-bromo-2'-deoxyuridine, low concentration of hydrochloric acid and exonuclease III (2017), PLoS ONE, 12, e0175880 .
Organisms: Homo sapiens
Protein: TREX1 (Q9NSU2)
Substrates and products: detection of replicational activity in cells using 5-bromo-2'-deoxyuridine (BrdU), a low concentration of hydrochloric acid, and exonuclease III, method evaluation and optimization, detailed overview. The approach is based on the introduction of breaks into the DNA by the low concentration of hydrochloric acid followed by the subsequent enzymatic extension of these breaks using exonuclease III. Already 5 to 10 mM HCl is sufficient for the detection of BrdU labelled DNA if exonuclease III is used. The method has only a minimal effect on the tested protein localisations and is applicable both for formaldehyde- and ethanol-fixed cells. The approach partially also preserves the fluorescence of the fluorescent proteins in the HeLa cells expressing fluorescent ubiquitin cell cycle indicator (FUCCI). In the case of the short labelling pulses that disable the use of 5-ethynyl-2'-deoxyuridine because of the low specific signal, the described method provides a bright signal enabling reliable recognition of replicating cells. The optimized protocol is also successfully tested for the detection of trifluridine, the nucleoside used as an antiviral drug and in combination with tipiracil also for the treatment of some types of cancer
Localisation: nucleus
Source tissue: A-549 cell; HeLa cell
pH optimum: 7.5 (assay at)
Temperature optimum: 37 °C (assay at)
Application: analysis (cell cycle profiling by image and flow cytometry, optimised protocol for the detection of replicational activity using 5-bromo-2'-deoxyuridine, low concentration of hydrochloric acid and exonuclease III, method evaluation and optimization, detailed overview)
Names used: exonuclease III

Shiraishi, M.; Ishino, S.; Heffernan, M.; Cann, I.; Ishino, Y. The mesophilic archaeon Methanosarcina acetivorans counteracts uracil in DNA with multiple enzymes EndoQ, ExoIII, and UDG (2018), Sci. Rep., 8, 15791 .
Organisms: Methanosarcina acetivorans, Methanosarcina acetivorans ATCC 35395
Protein: MA_2077 (Q8TP42) [Methanosarcina acetivorans, Methanosarcina acetivorans ATCC 35395]
Substrates and products: DNA + H2O -> ? (the enzyme digests blunt-ended dsDNA successively. ssDNA remains almost completely intact. 3'-recessed dsDNA is digested in the same manner as blunt-ended dsDNA. 3'-protruding ended dsDNA shows resistance to degradation. The enzyme exhibits dsDNA-specific exonuclease activity from the 3' to 5' direction. A nick site in dsDNA and dsDNA with 3'-phosphate termini are also susceptible to digestion. The enzyme can exhibit exonuclease activity from a nick and possesses 3'-phosphomonoesterase activity. The limited length of the product is observed to be 11 nt. the enzyme may require at least 11-nt DNA for binding) [Methanosarcina acetivorans, Methanosarcina acetivorans ATCC 35395]
Function: physiological function (the enzyme is involved in uracil rapair pathway) [Methanosarcina acetivorans]
Variants: E39A (inactive mutant enzyme ExoIII) [Methanosarcina acetivorans]
pH optimum: 7 (assay at) [Methanosarcina acetivorans]
Temperature optimum: 37 °C (assay at) [Methanosarcina acetivorans]
Cloning: expression in Escherichia coli [Methanosarcina acetivorans]
Names used: MacExoIII [Methanosarcina acetivorans]

Zhang, H.; Lin, Z.; Su, X. Label-free detection of exonuclease III by using dsDNA-templated copper nanoparticles as fluorescent probe (2015), Talanta, 131, 59-63 .
Organisms: Homo sapiens
Protein: TREX1 (Q9NSU2)
Substrates and products: exonuclease III (ExoIII) is a sequence-independent 3'-5' exonuclease, that can catalyze the stepwise removal of mononucleotides from DNA duplexes in the direction from blunt or recessed 3'-termini to 5'-termini, while it is unable to catalyze the removal of bases from single-stranded DNA or DNA duplexes with a protruding 3' end. Establishment of a simple, sensitive, low-cost and label-free method to detect the activity of exonuclease III (Exo III) by using double-strand DNA (dsDNA)-templated copper nanoparticles as fluorescent probe. Design of the label-free fluorescent probe for Exo III activity detection. The sensing system contains two completely complementary nucleic acid strands, which are simply designed based on DNA hybridization. The hybridized dsDNA is introduced to act as both templates for CuNPs formation and substrate of Exo III. Fluorescent Cu nanoparticles (NPs) with maximum emission wavelength of 575 nm are formed by using double-strand DNA (dsDNA) as templates. Upon the addition of Exo III, the dsDNA templates are digested from 3' to 5', and the formation of fluorescent Cu-NPs is inhibited. Thus, the fluorescence intensity of dsDNA-Cu-NPs decreases. This method exhibits a low detection limit of 0.02 U/ml for Exo III. Compared with the previous reports, this method does not need complex DNA sequence design, fluorescence dye label and sophisticated experimental techniques, mechanism and method optimization, detailed overview
Function: physiological function (exonuclease III (Exo III) is a sequence-independent 3'-5' exonuclease)
Source tissue: serum
Names used: exo III; exonuclease III